TTLL12: innate immunity interactions
Curated in InnateDB. Organism: Homo sapiens.

Complex of 3 interactors (physical association). anti bait coimmunoprecipitation, epithelial cell, embryonic kidney cell line, PMID 28011935
Complex of 4 interactors (physical association). anti bait coimmunoprecipitation, epithelial cell, embryonic kidney cell line, PMID 28011935
TTLL12 interacts with IKBKE (physical association). anti bait coimmunoprecipitation, epithelial cell, embryonic kidney cell line, PMID 28011935
TTLL12 interacts with MAVS (physical association). anti bait coimmunoprecipitation, epithelial cell, embryonic kidney cell line, PMID 28011935
TTLL12 interacts with TBK1 (physical association). anti bait coimmunoprecipitation, epithelial cell, embryonic kidney cell line, PMID 28011935